Vesicular Membrane Neurensin/TMEM74 (Neurensin/TMEM74)
Organism: Homo sapiens
Source: TCDB, family

Members (3):
1. NRSN1, NRSN2, TMEM74